Reaction: NADH + a (2E)-6-methylhept-2-enoyl-[acp] + H(+) = a 6-methylheptanoyl-[acp] + NAD(+)
Mass and charge balanced.

The same reaction in each source database:
- MetaCyc: a 6-methylheptanoyl-[acp] + NAD+ <= a (2E)-6-methylhept-2-enoyl-[acp] + NADH + H+

Names: enoyl-[acyl-carrier-protein] reductase (NADH)
EC numbers: 1.3.1.9 (enoyl-[acyl-carrier-protein] reductase (NADH))
Source identifiers: MetaCyc RXN-21683
MetaNetX MNXR193329
